TPO2 (SGD:S000003370)
Organism: Saccharomyces cerevisiae S288C
Type: Gene Ontology causal activity model

Annotated activities:
- TPO2 acts in spermine transport [mutant phenotype: PMID 11171066]
- TPO2 has spermine transmembrane transporter activity [mutant phenotype: PMID 11171066]
Other statements:
- TPO2 (located in cell periphery) [high throughput direct assay: PMID 26928762]
- TPO2 (located in fungal-type vacuole membrane) [mutant phenotype: PMID 11171066]
- TPO2 (located in plasma membrane) [direct assay: PMID 12562762]